Fadrozole
Xenopus laevis, Comparative Toxicogenomics Database, MeSH D017316

Interactions in context:
- Fadrozole inhibits the reaction [[6-fluorotestosterone co-treated with Norgestrel] binds to and results in increased activity of AR.L protein] (PMID 33049310)
- Fadrozole binds to and results in increased activity of ESR1.L protein (PMID 33049310)
